Organism: Nostoc sp. (strain PCC 7120 / SAG 25.82 / UTEX 2576)

Sub-pathway: glycine from L-serine
Step 1 of 1: Serine hydroxymethyltransferase, gene glyA (alr4806), UniProt Q8YMW8, EC 2.1.2.1
  (6R)-5,10-methylene-5,6,7,8-tetrahydrofolate + glycine + H2O = (6S)-5,6,7,8-tetrahydrofolate + L-serine [RHEA:15481]
  Cofactors: pyridoxal 5'-phosphate
  Location: Cytoplasm
  Function: Catalyzes the reversible interconversion of serine and glycine with tetrahydrofolate (THF) serving as the one-carbon carrier. This reaction serves as the major source of one-carbon groups required for the biosynthesis of purines, thymidylate, methionine, and other important biomolecules. Also exhibits THF-independent aldolase activity toward beta-hydroxyamino acids, producing glycine and aldehydes, via a retro-aldol mechanism.
  Evidence for the pathway: by sequence model

Pathway: glycine biosynthesis (amino-acid biosynthesis) in Nostoc sp. (strain PCC 7120 / SAG 25.82 / UTEX 2576).
